Relations of Homo sapiens SEPTIN1 in PhosphoSitePlus, through Pathway Commons

SEPTIN1 has its phosphorylation controlled by AURKB [PMID 16179162, 19690332, 20058876, 20164059, 20562096, 22499768 and 4 more].